Reduced antibody production leads to Diminished vaccine response
Key event relationship 3702, AOP-Wiki
Upstream event: Reduced antibody production
Downstream event: Diminished vaccine response

Part of:
- PPARgamma activation leads to a diminished vaccine response (AOP 618)